Nabp1 (MGI:MGI:1923258)
Organism: Mus musculus
Type: Gene Ontology causal activity model

Annotated activities:
- Nabp1 has RNA binding [direct assay: PMID 16533169]
- Nabp1 has single-stranded DNA binding [direct assay: PMID 16533169]
Other statements:
- Nabp1 (located in nucleus) [direct assay: PMID 16533169]